Possible Homo sapiens genes, matched automatically to the figure's text: MAP2K1, AKT2, PIK3CA, PIK3CB, AKT3, AKT1, PIK3R5, PIK3R4, PIK3CD, MAPK11, PIK3R6, MAP2K2, MAPK14, MAPK12, MAPK13, PIK3R3, PIK3CG

Caption: Model of Nilotinib effects on myoblasts and skeletal myogenesis. Nilotinib binds to and inhibits p38 MAPK. Consequently, Nilotinib activates the MEK/ERK proliferation signaling inhibiting myoblast differentiation. Simultaneously, Nilotinib stimulates the AKT survival pathway. In addition, ERK1/2 and AKT stimulation is required for Nilotinib-induced myoblast proliferation. The stimulation of proliferation and the anti-myogenic effects of Nilotinib through the perturbation of p38, ERK, and AKT signaling pathways are illustrated
Paper: Nilotinib impairs skeletal myogenesis by increasing myoblast proliferation. Osvaldo Contreras, et al. Skelet Muscle. 2018;8:5. PMC5819301, F8
Pathway figure: Nilotinib effects on myoblasts and skeletal myogenesis
